One subsystem of Koduru2022 - Lactobacillus fermentum ATCC 14931 (BioModels MODEL2210190004), a genome-scale metabolic model of Limosilactobacillus fermentum ATCC 14931: 4 reactions and 4 genes.

1. Citrate lyase, EC 4.1.3.6
   Citrate → Acetate + Oxaloacetate  (cytoplasm)
   Genes: COBRAProtein144 [HMPREF0511_RS05355] or COBRAProtein143 [HMPREF0511_RS05350]

2. malate dehydrogenase, EC 1.1.1.37
   L-Malate + NAD+ ⇌ H+ + NADH + Oxaloacetate  (cytoplasm)

3. malate dehydrogenase, EC 1.1.99.16
   L-Malate + NADP+ ⇌ H+ + NADPH + Oxaloacetate  (cytoplasm)
   Genes: COBRAProtein29 [HMPREF0511_RS04125]

4. 2-Oxoglutarate dehydrogenase complex, EC 1.8.1.4
   2-Oxoglutarate + CoA + NAD+ ⇌ CO2 + NADH + Succinyl-CoA  (cytoplasm)
   Genes: COBRAProtein56 [HMPREF0511_RS06185]

Genes: COBRAProtein144, COBRAProtein143, COBRAProtein29, COBRAProtein56

Subsystem: Citrate cycle